A KEGG ortholog group

Pathways:
  ABC transporters (map02010)

Functional classification:
  KEGG Orthology (KO) > Brite Hierarchies > Protein families: signaling and cellular processes > Transporters
  Transporters > ABC transporters, prokaryotic type > Saccharide, polyol, and lipid transporters > Trehalose transporter

The ortholog described above: trehalose transport system ATP-binding protein
KEGG ortholog K17314
Symbol: treV

Cross-references:
  COG: COG3839
  TC: 3.A.1.1.15

References:
  Elferink MG et al. Sugar transport in Sulfolobus solfataricus is mediated by two families of binding protein-dependent ABC transporters. Mol Microbiol 39:1494-503 (2001) doi:10.1046/j.1365-2958.2001.02336.x
